Possible Homo sapiens genes, matched automatically to the figure's text: NPNT, EGFR, STAT1, JAK1, JAK2, STAT3
Possible Mus musculus genes, matched automatically to the figure's text: Npnt, Egfr, Stat1, Jak1, Jak2, Stat3

Caption: Npnt/EGFR signaling in the POM during cornea development. (A) Schematic of a cross-section through a mouse eye shows EGFR-positive POM cells migrating within a Npnt-rich ECM. (B) The proposed signaling cascade indicates that Npnt activates POM migration through EGFR and the JAK/STAT pathway. Both the EGFR inhibitor (Gefinitib) and the downstream STAT3 inhibitor (C188-9) attenuate POM migration on the Npnt substrate. Images created using Biorender.com
Paper: Nephronectin Promotes Migration of the Periocular Mesenchyme via EGFR Signaling. Matthew R. Garis, et al. Invest Ophthalmol Vis Sci. 2026 Jun;67(6). PMC13284916, F7
Pathway figure: Npnt/EGFR signaling in the POM during cornea development
